Curated chemical-gene interactions, Comparative Toxicogenomics Database
Organism: Homo sapiens

The compound affects the expression of mRNA:
- ABCC6, ABCD3, ABCE1, ABCF1, ABCF3, AKT1, AOC2, AP1S2, ARAF, ARHGAP4, ARHGAP5, ARHGEF1, BAG3, BCL2L1, BIRC2, CAPN1, CAPNS1, CASP1, CASP4, CCL11, CCL5, CCNC, CCND3, CCNH, CDC25B, CDC34, CDC37, CDKN1A, CLK1, COPS5, COX15, COX5B, COX6B1, COX6C, COX7A2, CSF2RA, CTSD, CXCL1, DAP3, DAXX, DNAJA1, FADD, FAS, FRAT1, GPX4, HAT1, HERPUD1, HLA-G, HSP90AA1, HSPA1A, HSPA1B, HSPH1, HYOU1, IFNGR1, IGBP1, IGSF8, IL17RA, IL2RG, ILF3, IRF1, IRF3, IRF9, MAP3K8, MAPKAPK5, NAA50, NAT1, NFKB2, NHERF2, PIK3CD, PSMA2, PSMA3, PSMA4, PSMA6, PSMB3, PSMB4, PSMB6, PSMD11, PSMD3, PSMD8, RAC2, RAP1A, RASA1, REL, RHOC, RHOG, RIPK1, RIPK2, S100A6, SLC12A9, SLC16A11, SLC19A1, SLC1A4, SLC22A7, SLC24A4, SLC25A11, SLC25A28, SLC29A2, SLC30A1, SLC30A9, SLC35A4, SLC35B4, SLC35E3, SLC39A1, SLC39A8, SLC3A2, SLC7A5, SLC9A1, SLCO3A1, SULT1A1, TBXAS1, TMX1, TNFRSF17, TNFSF10, TNFSF8, TXN2, TXNL1, TXNRD2, UCHL3, UFD1, UGT8, VAV1, VCP (PMID 19118595)

The compound results in increased expression of protein:
- IFNG, IL2, IL4, IL6, LTA (PMID 19180809)
- AHSG, F2 (PMID 20805001)
- IL10, TNF (PMID 17884957)
- PLG (PMID 22085608)

The compound results in increased expression of mRNA:
- CASP9, GPX3, ITGAL, SLC1A3, TNFRSF1B (PMID 19118595)
- CYP11B1, CYP11B2, MC2R (PMID 21420147)

The compound results in decreased expression of protein:
- APOB, PLG, PPBP (PMID 22085608)
- HBB (PMID 20805001)
- PON1 (PMID 21296834)
- TNF (PMID 11327389)

The compound results in decreased expression of mRNA:
- AS3MT, SOD2 (PMID 32539644)
- BCL2A1, COX7B (PMID 19118595)
- CYP17A1 (PMID 21420147)

The compound results in decreased activity of protein:
- AHR (PMID 17956617)
- GSR (PMID 27592743)
- PON1 (PMID 21291901)

The compound results in increased expression of:
- ALB, B2M (PMID 15967208)

The compound results in increased secretion of protein alternative form:
- GCG (PMID 31432086)

Interactions in context:
- APEX1 gene SNP affects the susceptibility to the compound (PMID 24036326)
- AS3MT protein polymorphism affects the susceptibility to the compound (PMID 24361376)
- CYP1B1 gene polymorphism results in increased susceptibility to the compound (PMID 15075793)
- CYP2E1 polymorphism affects the susceptibility to the compound (PMID 19686770)
- [the compound results in increased abundance of 2,2',4,4'-tetrabromodiphenyl ether] which results in increased methylation of DIO3 promoter (PMID 31272017)
- [the compound results in increased abundance of Dichlorodiphenyl Dichloroethylene] which results in increased methylation of DIO3 promoter (PMID 31272017)
- ERCC1 gene SNP affects the susceptibility to the compound (PMID 24036326)
- ERCC4 gene SNP affects the susceptibility to the compound (PMID 24036326)
- GSTM1 gene polymorphism affects the susceptibility to the compound (PMID 24036326)
- GSTO1 polymorphism affects the susceptibility to the compound (PMID 19686770)
- GSTO2 polymorphism affects the susceptibility to the compound (PMID 19686770)
- [[[the compound results in increased abundance of Insecticides] which results in increased abundance of Diazinon] which results in increased abundance of 2-isopropyl-6-methyl-4-pyrimidinol] which results in decreased methylation of KISS1 gene (PMID 36657687)
- [[the compound results in increased abundance of Phenols] which results in increased abundance of bisphenol A] which results in decreased methylation of KISS1 gene (PMID 36657687)
- [[the compound results in increased abundance of Pyrethrins] which results in increased abundance of 3-(2,2-dichlorovinyl)-2,2-dimethylcyclopropane carboxylic acid] which results in decreased methylation of KISS1 gene (PMID 36657687)
- [[the compound results in increased abundance of Pyrethrins] which results in increased abundance of 3-(2,2-dichlorovinyl)-2,2-dimethylcyclopropane carboxylic acid] which results in increased secretion of KISS1 protein alternative form (PMID 36657687)
- OGG1 gene SNP affects the susceptibility to the compound (PMID 24036326)
- [the compound results in increased abundance of Dichlorodiphenyl Dichloroethylene] which results in increased methylation of SLC16A2 promoter (PMID 31272017)

Effects on cell and tissue processes:
- the compound results in decreased aluminum ion homeostasis, in Blood (PMID 27592743)
- [the compound results in decreased aluminum ion homeostasis] which results in increased abundance of Aluminum, in Blood (PMID 27592743)
- the compound results in decreased calcium ion homeostasis, in Blood (PMID 27592743)
- [the compound results in decreased calcium ion homeostasis] which results in increased abundance of Calcium, in Blood (PMID 27592743)
- [[[the compound results in increased abundance of DDT] which affects changes to DNA methylation involved in embryo development] which affects genomic imprinting] which results in increased methylation of IGF2 gene, in Placenta (PMID 30005188)
- [[[the compound results in increased abundance of Pesticides] which affects changes to DNA methylation involved in embryo development] which affects genomic imprinting] which results in decreased methylation of H19 gene, in Placenta (PMID 30005188)
- [[[the compound results in increased abundance of Pesticides] which affects changes to DNA methylation involved in embryo development] which affects genomic imprinting] which results in increased methylation of IGF2 gene, in Placenta (PMID 30005188)
- the compound results in decreased cobalt ion homeostasis, in Blood (PMID 27592743)
- [the compound results in decreased cobalt ion homeostasis] which results in decreased abundance of Cobalt, in Blood (PMID 27592743)
- the compound results in decreased copper ion homeostasis, in Semen (PMID 27592743)
- [the compound results in decreased copper ion homeostasis] which results in increased abundance of Copper, in Semen (PMID 27592743)
- [[the compound results in increased abundance of Halogenated Diphenyl Ethers] which results in increased abundance of 2,2',4,4'-tetrabromodiphenyl ether] which affects DNA methylation involved in embryo development, in Placenta (PMID 32653021)
- [the compound results in increased abundance of perfluorodecanoic acid] which affects DNA methylation involved in embryo development, in Placenta (PMID 32653021)
- [the compound results in increased abundance of perfluorooctane sulfonic acid] which affects DNA methylation involved in embryo development, in Placenta (PMID 32653021)
- [the compound results in increased abundance of perfluoroundecanoic acid] which affects DNA methylation involved in embryo development, in Placenta (PMID 32653021)
- [[the compound results in increased abundance of Pesticides] which results in increased abundance of nonachlor] which affects DNA methylation involved in embryo development, in Placenta (PMID 32653021)
- the compound results in decreased flagellated sperm motility, in Semen (PMID 27592743)
- the compound affects gene expression, in Blood, Leukocytes (PMID 19478971)
- the compound affects glutathione metabolic process, in Semen (PMID 27592743)
- [the compound affects glutathione metabolic process] which results in decreased abundance of Glutathione, in Semen (PMID 27592743)
- the compound results in decreased iron ion homeostasis, in Semen (PMID 27592743)
- [the compound results in decreased iron ion homeostasis] which results in decreased abundance of Iron, in Semen (PMID 27592743)
- the compound results in decreased magnesium ion homeostasis, in Blood (PMID 27592743)
- [the compound results in decreased magnesium ion homeostasis] which results in increased abundance of Magnesium, in Blood (PMID 27592743)
- the compound results in decreased manganese ion homeostasis, in Blood (PMID 27592743)
- [the compound results in decreased manganese ion homeostasis] which results in increased abundance of Manganese, in Blood (PMID 27592743)
- the compound results in decreased metal ion homeostasis, in Semen (PMID 27592743)
- the compound results in decreased metal ion homeostasis, in Blood (PMID 27592743)
- [the compound results in decreased metal ion homeostasis] which results in increased abundance of Chromium, in Semen (PMID 27592743)
- [the compound results in decreased metal ion homeostasis] which results in increased abundance of Chromium, in Blood (PMID 27592743)
- [the compound results in decreased metal ion homeostasis] which results in increased abundance of Lithium, in Blood (PMID 27592743)
- the compound results in decreased positive regulation of glutathione peroxidase activity, in Semen (PMID 27592743)
- [[the compound results in increased abundance of 2,2',4,4'-tetrabromodiphenyl ether] which affects regulation of DNA methylation] which results in increased methylation of DIO3 promoter, in Placenta (PMID 31272017)
- [[the compound results in increased abundance of Dichlorodiphenyl Dichloroethylene] which affects regulation of DNA methylation] which results in increased methylation of DIO3 promoter, in Placenta (PMID 31272017)
- [[the compound results in increased abundance of Dichlorodiphenyl Dichloroethylene] which affects regulation of DNA methylation] which results in increased methylation of SLC16A2 promoter, in Placenta (PMID 31272017)
- [the compound results in increased abundance of Polycyclic Aromatic Hydrocarbons] which affects regulation of DNA methylation, in Blood (PMID 26671626)
- [[the compound results in increased abundance of 2,2',4,4',5-brominated diphenyl ether] which affects regulation of thyroid hormone generation] which affects the expression of TSHB protein, in Fetal Blood (PMID 25965908)
- [[the compound results in increased abundance of 2,2',4,4'-tetrabromodiphenyl ether] which affects regulation of thyroid hormone generation] which affects the expression of TSHB protein, in Fetal Blood (PMID 25965908)
- [[the compound results in increased abundance of Dichlorodiphenyl Dichloroethylene] which affects regulation of thyroid hormone generation] which affects the abundance of Thyroxine, in Fetal Blood (PMID 25965908)
- [[the compound results in increased abundance of Dichlorodiphenyl Dichloroethylene] which affects regulation of thyroid hormone generation] which affects the abundance of Triiodothyronine, in Fetal Blood (PMID 25965908)
- the compound results in decreased response to redox state, in Semen (PMID 27592743)
- [the compound results in decreased response to redox state] which results in decreased abundance of Antioxidants, in Semen (PMID 27592743)
- the compound results in decreased zinc ion homeostasis, in Semen (PMID 27592743)
- [the compound results in decreased zinc ion homeostasis] which results in increased abundance of Zinc, in Semen (PMID 27592743)

Compound: Environmental Pollutants (MeSH D004785)
